Organism: Homo sapiens
Source: DisGeNet, disease

Members (114):
- ABL1, ACE, APC, APOA1, APOE, ARID1A, AZGP1, BCL2, BIRC5, CA1, CA2, CASP8, CCN2, CCND1, CDKN1C, CDKN2A, CEACAM1, CKB, CTNNB1, CXCL8, CYP19A1, CYP26A1, CYP2A6, CYP2E1, CYP7B1, DAPK1, DDR1, DNMT1, EEF2, EFEMP1, EGF, EGFR, ENO1, ERBB2, ESR1, ESR2, FAT4, FGF9, GAGE1, GAST, GHRL, GKN1, GMPR2, GPX3, GRB7, HOXA10, HRH4, HSPA8, HSPD1, ID3
- IFNA13, IL1B, KCNQ1, KDR, KMT2A, KMT2C, KRAS, KRT20, KRT8, MET, MKI67, MMP14, MPP1, MSLN, MTOR, MUC2, MYC, NCOA3, NFKB1, NOS3, NPPA, NR1I2, OGG1, PAWR, PCNA, PGAM1, PGR, PHB1, PIK3CA, PLAU, PLCE1, PPARG, PRKD1, PRL, PTEN, PTGER1, PTGS2, PTPN11, PYCARD, RAMP2, RARB, RASSF1, ROBO1, RUNX3, SELENBP1, SERPINA1, SMARCC1, SOD2, SPP1, STAT3
- STAT5A, STK11, SYCP1, TCF7L2, TGFB1, TNF, TNFRSF10A, TP53, TP63, TPM3, TYRP1, UGT2B17, VEGFA, VTI1A

Category: Adenocarcinoma, Basal Cell